hsa-miR-6737-5p
Mus musculus, miRTarBase

Content: experimentally tested microRNA to target interactions; genes are those of the organism named

Weak evidence from HITS-CLIP聽, PMID 24038734 (1):
Plcg2
